DnaJ homolog subfamily B member 13
KEGG ortholog K09519
Symbol: DNAJB13

Diseases
  Primary ciliary dyskinesia (H00564)

Functional classification
  KEGG Orthology (KO) > Brite Hierarchies > Protein families: genetic information processing > Chaperones and folding catalysts
  KEGG Orthology (KO) > Brite Hierarchies > Protein families: signaling and cellular processes > Cilium and associated proteins
  Chaperones and folding catalysts > Heat shock proteins > HSP40 / DNAJ
  Cilium and associated proteins > Motile cilia and associated proteins > Radial spoke

Genes in model organisms
  Homo sapiens (human): DNAJB13
  Mus musculus (house mouse): Dnajb13
  Arabidopsis thaliana (thale cress): AT1G11040, AT1G44160
  Rattus norvegicus (rat): Dnajb13
  Danio rerio (zebrafish): dnajb13
  Oryza sativa japonica (Japanese rice): 4324778, 4338864

References
  Liu G et al. [Molecular cloning of mTSARG3 gene related to apoptosis in mouse spermatogenic cells]. Sheng Wu Hua Xue Yu Sheng Wu Wu Li Xue Bao (Shanghai) 35:1133-9 (2003)
